Organism: Bacillus subtilis 168
Source: DBTBS 4.1

Genes
Genes Synonyms Direction Genome position Function COG ID
yqfC
- 2616667..2616948

 
yqfD
- 2615452..2616648

 

Operon evidence: Genome analysis
Reference: Eichenberger P, et al. (2003)

Promoters

Binding factor Regulation Location Absolute position Binding seq.(cis-element) Experimental evidence
SigE Promoter -40:+12 2616955..2617006 AAAGTGTTAGAACCTCCTTTCAAATCATACATATGAGATGAAAGGGGGTTCT Eichenberger P, et al. (2003): AR, 5'-RACE-PCR
SpoIIID Negative ND ND ND Eichenberger P, et al. (2004): GS AR

Terminator

No Data

Regulated operon: yqfCD
